Gphb5 (MGI:MGI:2156540)
Organism: Mus musculus
Type: Gene Ontology causal activity model

Annotated activities:
- Gphb5 acts causally upstream of or within regulation of thyroid hormone receptor signaling pathway [PMID 20223276]